SCGB3A2
Organism: Homo sapiens
Protein name: Secretoglobin family 3A member 2

Receptors in cell-cell communication lists:
MARCO (Macrophage receptor MARCO): listed by Baccin 2019 (via LIANA), CellChatDB (via LIANA), CellChatDB v2, CellTalkDB, Cellinker (via LIANA), ConnectomeDB2025, LIANA consensus, LRdb, NicheNet v2, OmniPath ligrecextra, Ramilowski 2015, connectomeDB2020, iTALK; UGRP1 signalling; secreted signaling; secreted ligand; literature supported; PMID 12847263
SDC1 (Syndecan-1): listed by ConnectomeDB2025; PMID 30526845